Organism: Mus musculus
Source: TRRUST v2
Content: regulatory links found by sentence-based text mining and checked by hand

Activated targets (6):
- Nr2e3 (nuclear receptor subfamily 2, group E, member 3): PMID 18294621
- Sag (S-antigen, retina and pineal gland (arrestin)): PMID 9390516, 10336455
- Pde6b (phosphodiesterase 6B, cGMP, rod receptor, beta polypeptide): PMID 9390516, 15781457
- Rs1 (retinoschisis (X-linked, juvenile) 1 (human)): PMID 18927113
- Pde6a (phosphodiesterase 6A, cGMP-specific, rod, alpha): PMID 15001570
- Kcnv2 (potassium channel, subfamily V, member 2): PMID 24664678

Repressed targets (1):
- Rho (rhodopsin): PMID 15277472, 15781457

Targets reported both ways (1):
- Rbp3 (retinol binding protein 3, interstitial): PMID 9390516, 15277472

Targets, direction not stated (3):
- Fam161a (family with sequence similarity 161, member A): PMID 20705278
- Samd7 (sterile alpha motif domain containing 7): PMID 23565263
- Samd11 (sterile alpha motif domain containing 11): PMID 16539743

Transcription factor: Crx (cone-rod homeobox)
